Category: Phosphoprotein (part 3 of 3)
Organism: Homo sapiens
Source: UniProt keyword, keyword

Members (8298):
PTPDC1, PTPN1, PTPN11, PTPN12, PTPN13, PTPN14, PTPN18, PTPN2, PTPN20, PTPN21, PTPN22, PTPN23, PTPN3, PTPN4, PTPN5, PTPN6, PTPN7, PTPRA, PTPRB, PTPRC, PTPRCAP, PTPRE, PTPRF, PTPRG, PTPRH, PTPRJ, PTPRK, PTPRM, PTPRN, PTPRN2, PTPRO, PTPRR, PTPRT, PTPRU, PTPRZ1, PTS, PTTG1, PTTG1IP, PUF60, PUM1, PUM2, PURA, PURB, PURG, PUS1, PUS10, PUS3, PUS7, PUS7L, PUSL1
PVALB, PVR, PVRIG, PWP1, PWP2, PWWP2A, PWWP2B, PWWP3A, PWWP3B, PXDN, PXDNL, PXN, PYCARD, PYCR1, PYCR2, PYDC1, PYGB, PYGL, PYGM, PYGO2, PYM1, PYY, Q6ZSR9, QARS1, QKI, QRICH1, QSER1, QSOX1, QSOX2, QTRT1, R3HCC1, R3HCC1L, R3HDM1, R3HDM2, RAB10, RAB11FIP1, RAB11FIP2, RAB11FIP3, RAB11FIP5, RAB12, RAB13, RAB17, RAB18, RAB1A, RAB1B, RAB1C, RAB23, RAB24, RAB27A, RAB28
RAB29, RAB2B, RAB31, RAB32, RAB34, RAB35, RAB39B, RAB3A, RAB3B, RAB3C, RAB3D, RAB3GAP1, RAB3GAP2, RAB3IL1, RAB3IP, RAB43, RAB4A, RAB4B, RAB5A, RAB5B, RAB5C, RAB6A, RAB6B, RAB6C, RAB7A, RAB7B, RAB8A, RAB8B, RAB9A, RAB9B, RABEP1, RABEP2, RABEPK, RABGAP1, RABGAP1L, RABGEF1, RABGGTA, RABGGTB, RABL6, RAC1, RACGAP1, RACK1, RAD17, RAD18, RAD21, RAD23A, RAD23B, RAD50, RAD51, RAD51AP1
RAD51B, RAD51C, RAD52, RAD54B, RAD54L, RAD54L2, RAD9A, RAD9B, RADIL, RAE1, RAF1, RAI1, RAI14, RALA, RALBP1, RALGAPA1, RALGAPA2, RALGAPB, RALGDS, RALGPS2, RALY, RAMAC, RAN, RANBP1, RANBP10, RANBP17, RANBP2, RANBP3, RANBP9, RANGAP1, RAP1B, RAP1GAP, RAP1GAP2, RAPGEF1, RAPGEF2, RAPGEF3, RAPGEF6, RAPH1, RAPSN, RARA, RARB, RASA1, RASA2, RASA3, RASAL2, RASAL3, RASEF, RASGRF1, RASGRF2, RASGRP1
RASGRP2, RASIP1, RASSF1, RASSF2, RASSF4, RASSF5, RASSF6, RASSF8, RAVER1, RB1, RB1CC1, RBBP4, RBBP5, RBBP6, RBBP7, RBBP8, RBCK1, RBFOX2, RBIS, RBL1, RBL2, RBM10, RBM12, RBM12B, RBM14, RBM15, RBM15B, RBM17, RBM19, RBM20, RBM22, RBM23, RBM25, RBM26, RBM27, RBM28, RBM3, RBM33, RBM34, RBM39, RBM4, RBM41, RBM42, RBM44, RBM45, RBM5, RBM6, RBM7, RBM8A, RBMS1
RBMS2, RBMX, RBMX2, RBMXL1, RBPMS, RBSN, RBX1, RC3H1, RC3H2, RCAN1, RCAN2, RCC1, RCC2, RCHY1, RCN1, RCN2, RCOR1, RCOR2, RCOR3, RCSD1, RDH13, RDH14, RDX, REC8, RECQL, RECQL4, RECQL5, REEP1, REEP2, REEP3, REEP4, REL, RELA, RELB, RELCH, RELL1, RELL2, RELT, REM1, REM2, REPIN1, REPS1, REPS2, RER1, RERE, RESF1, REST, RET, RETREG1, RETREG2
RETREG3, REV3L, REXO1, REXO2, REXO4, RFC1, RFC2, RFC3, RFESD, RFFL, RFLNB, RFPL1, RFTN1, RFTN2, RFWD3, RFX1, RFX2, RFX5, RFX7, RFXAP, RGCC, RGL1, RGL2, RGL3, RGPD1, RGPD2, RGPD3, RGPD4, RGPD6, RGPD8, RGS10, RGS12, RGS14, RGS16, RGS17, RGS18, RGS19, RGS2, RGS20, RGS3, RGS4, RGS7, RGS8, RGS9, RHBDF1, RHBDF2, RHEB, RHEX, RHNO1, RHO
RHOA, RHOB, RHOG, RHOH, RHOU, RHOV, RHPN1, RHPN2, RIC1, RIC8A, RIC8B, RICTOR, RIDA, RIF1, RIGI, RILP, RILPL1, RILPL2, RIMBP2, RIMKLA, RIMS1, RIMS2, RIMS3, RIMS4, RIN1, RIN2, RING1, RIOK1, RIOK2, RIOK3, RIOX1, RIOX2, RIPK1, RIPK2, RIPK3, RIPK4, RIPOR1, RIPOR2, RIPOR3, RLF, RLIM, RMDN2, RMDN3, RMI1, RMI2, RNASEH2A, RNASEH2B, RNASEH2C, RNF10, RNF11
RNF113A, RNF115, RNF123, RNF126, RNF130, RNF138, RNF139, RNF14, RNF146, RNF149, RNF157, RNF168, RNF169, RNF180, RNF181, RNF19A, RNF2, RNF20, RNF208, RNF213, RNF214, RNF216, RNF220, RNF25, RNF31, RNF34, RNF4, RNF40, RNF5, RNF7, RNF8, RNH1, RNMT, RNPC3, RNPEP, RNPS1, RO60, ROBO1, ROBO2, ROBO3, ROBO4, ROCK1, ROCK2, ROPN1, ROPN1B, ROR1, ROR2, RORA, ROS1, RP9
RPA1, RPA2, RPAIN, RPAP1, RPAP2, RPAP3, RPE65, RPGR, RPH3A, RPIA, RPL10A, RPL11, RPL12, RPL13, RPL13A, RPL14, RPL15, RPL18, RPL18A, RPL19, RPL22, RPL22L1, RPL23, RPL23A, RPL24, RPL26, RPL27A, RPL28, RPL29, RPL3, RPL30, RPL31, RPL32, RPL34, RPL35, RPL37, RPL4, RPL5, RPL6, RPL7, RPL7L1, RPLP0, RPLP0P6, RPLP1, RPLP2, RPP25, RPP30, RPP38, RPRD1A, RPRD1B
RPRD2, RPRM, RPRML, RPS10, RPS11, RPS13, RPS14, RPS16, RPS17, RPS19BP1, RPS2, RPS20, RPS24, RPS26, RPS27, RPS27A, RPS28, RPS29, RPS3, RPS3A, RPS5, RPS6, RPS6KA1, RPS6KA2, RPS6KA3, RPS6KA4, RPS6KA5, RPS6KA6, RPS6KB1, RPS6KB2, RPS6KC1, RPS8, RPS9, RPSA, RPTOR, RPUSD2, RPUSD3, RRAD, RRAGA, RRAGC, RRAS2, RRBP1, RREB1, RRM1, RRM2, RRN3, RRP1, RRP12, RRP15, RRP1B
RRP36, RRP7A, RRP8, RRP9, RRS1, RSBN1, RSBN1L, RSF1, RSL1D1, RSPH3, RSPH4A, RSPO4, RSPRY1, RSRC1, RSRC2, RSRP1, RTCB, RTF1, RTF2, RTKN, RTN1, RTN2, RTN3, RTN4, RTTN, RUBCN, RUBCNL, RUFY1, RUFY3, RUNDC1, RUNDC3A, RUNDC3B, RUNX1, RUNX1T1, RUNX2, RUNX3, RUSC1, RUSC2, RUSF1, RUVBL2, RWDD1, RWDD2B, RXRA, RYBP, RYK, RYR1, RYR2, S100A11, S100A13, S100A6
S100A9, S100G, S100PBP, S1PR1, S1PR3, S1PR5, SAAL1, SAC3D1, SACS, SAE1, SAFB, SAFB2, SAG, SAGE1, SALL1, SALL2, SALL3, SALL4, SAMD1, SAMD11, SAMD14, SAMD4A, SAMD4B, SAMHD1, SAMSN1, SAP130, SAP30, SAP30BP, SAP30L, SAPCD2, SAR1A, SAR1B, SARDH, SARG, SARM1, SARNP, SARS1, SART1, SART3, SASH1, SASH3, SASS6, SATB1, SATB2, SAV1, SBF1, SBF2, SBNO1, SC5D, SCAF1
SCAF11, SCAF4, SCAF8, SCAI, SCAMP1, SCAMP2, SCAMP3, SCAMP4, SCAP, SCAPER, SCARB1, SCARF1, SCARF2, SCCPDH, SCD, SCEL, SCFD1, SCG2, SCG3, SCG5, SCHIP1, SCIMP, SCIN, SCLT1, SCLY, SCML1, SCML2, SCML4, SCN10A, SCN11A, SCN1A, SCN2A, SCN2B, SCN3A, SCN4A, SCN5A, SCN7A, SCN8A, SCN9A, SCNM1, SCNN1B, SCNN1G, SCP2, SCRIB, SCRN2, SCT, SCTR, SCYL1, SCYL2, SCYL3
SDAD1, SDC1, SDC2, SDC3, SDCBP, SDCCAG8, SDE2, SDF2L1, SDF4, SDHA, SDR9C7, SEC13, SEC14L1, SEC16A, SEC16B, SEC22A, SEC22B, SEC23A, SEC23IP, SEC24B, SEC24C, SEC24D, SEC31A, SEC61B, SEC61G, SEC62, SEC63, SECISBP2L, SEH1L, SEL1L, SEL1L3, SELENBP1, SELENOO, SELENOP, SELENOS, SELPLG, SEMA4B, SEMA4C, SEMA4D, SEMA4F, SEMA4G, SEMA6A, SEMA6D, SENP1, SENP2, SENP3, SENP6, SENP7, SEPHS2, SEPSECS
SEPTIN1, SEPTIN11, SEPTIN2, SEPTIN3, SEPTIN4, SEPTIN5, SEPTIN6, SEPTIN7, SEPTIN8, SEPTIN9, SERBP1, SERGEF, SERINC1, SERINC3, SERPINA1, SERPINA10, SERPINB1, SERPINB6, SERPINB7, SERPINC1, SERPIND1, SERPINF1, SERPINH1, SESN1, SESN2, SET, SETD1A, SETD1B, SETD2, SETD3, SETD5, SETDB1, SETMAR, SETX, SF1, SF3A1, SF3A2, SF3A3, SF3B1, SF3B2, SF3B3, SF3B4, SF3B5, SFMBT1, SFN, SFPQ, SFR1, SFSWAP, SFT2D1, SFT2D2
SGCA, SGIP1, SGK1, SGK2, SGK3, SGMS1, SGO1, SGO2, SGPL1, SGPP1, SGSM2, SGSM3, SGTA, SGTB, SH2B1, SH2B2, SH2B3, SH2D1B, SH2D2A, SH2D3A, SH2D3C, SH2D4A, SH3BP1, SH3BP2, SH3BP4, SH3BP5, SH3BP5L, SH3D19, SH3GL1, SH3GL2, SH3GL3, SH3GLB1, SH3GLB2, SH3KBP1, SH3PXD2A, SH3PXD2B, SH3RF1, SH3RF2, SH3RF3, SH3TC1, SHANK1, SHANK2, SHANK3, SHARPIN, SHB, SHC1, SHC2, SHC3, SHC4, SHCBP1
SHCBP1L, SHD, SHE, SHF, SHISA6, SHISA7, SHKBP1, SHMT2, SHPRH, SHROOM1, SHROOM2, SHROOM3, SHROOM4, SHTN1, SI, SIAH1, SIAH2, SIDT2, SIGIRR, SIGLEC10, SIGLEC11, SIGLEC12, SIGLEC7, SIK1, SIK2, SIK3, SIN3A, SIN3B, SIPA1, SIPA1L1, SIPA1L2, SIPA1L3, SIRPA, SIRT1, SIRT2, SIRT6, SIRT7, SIT1, SIVA1, SIX1, SIX4, SIX6, SIX6OS1, SKA1, SKA2, SKA3, SKAP1, SKAP2, SKI, SKIC2
SKIL, SKP1, SKP2, SLA, SLA2, SLAIN1, SLAIN2, SLAMF1, SLAMF6, SLBP, SLC10A2, SLC11A2, SLC12A1, SLC12A2, SLC12A3, SLC12A4, SLC12A5, SLC12A6, SLC12A7, SLC12A9, SLC14A2, SLC15A2, SLC15A4, SLC16A1, SLC16A10, SLC16A3, SLC16A6, SLC17A5, SLC17A7, SLC18A2, SLC18B1, SLC19A1, SLC19A2, SLC1A1, SLC1A2, SLC1A3, SLC1A4, SLC1A5, SLC1A6, SLC20A1, SLC20A2, SLC22A1, SLC22A12, SLC22A2, SLC22A5, SLC22A8, SLC23A1, SLC23A2, SLC24A1, SLC24A2
SLC24A3, SLC25A1, SLC25A11, SLC25A13, SLC25A18, SLC25A19, SLC25A3, SLC25A4, SLC25A46, SLC25A5, SLC26A2, SLC26A6, SLC27A2, SLC27A5, SLC28A2, SLC29A1, SLC29A2, SLC29A3, SLC2A1, SLC2A13, SLC2A2, SLC2A3, SLC2A4, SLC2A4RG, SLC2A6, SLC2A9, SLC30A1, SLC30A2, SLC31A1, SLC31A2, SLC33A1, SLC34A1, SLC34A3, SLC35A5, SLC35B1, SLC35B2, SLC35C2, SLC35E1, SLC35F2, SLC35F5, SLC35F6, SLC35G2, SLC38A1, SLC38A10, SLC38A2, SLC38A4, SLC38A6, SLC38A7, SLC39A10, SLC39A3
SLC39A5, SLC39A6, SLC39A7, SLC3A1, SLC3A2, SLC41A1, SLC41A2, SLC43A1, SLC43A2, SLC43A3, SLC44A1, SLC44A2, SLC45A1, SLC45A4, SLC46A1, SLC4A1, SLC4A10, SLC4A1AP, SLC4A2, SLC4A3, SLC4A4, SLC4A7, SLC51A, SLC52A3, SLC5A1, SLC5A10, SLC5A3, SLC5A5, SLC5A7, SLC5A9, SLC66A2, SLC6A1, SLC6A11, SLC6A13, SLC6A15, SLC6A17, SLC6A19, SLC6A4, SLC6A5, SLC6A6, SLC6A7, SLC6A8, SLC6A9, SLC7A11, SLC7A14, SLC7A2, SLC7A3, SLC7A4, SLC7A5, SLC7A6
SLC7A6OS, SLC7A7, SLC7A8, SLC7A9, SLC8A1, SLC8A2, SLC8B1, SLC9A1, SLC9A2, SLC9A3, SLC9A4, SLC9A5, SLC9A7, SLC9A8, SLC9B2, SLCO1B1, SLCO1B3, SLCO1B7, SLCO2B1, SLCO4A1, SLCO4C1, SLF2, SLFN12, SLIRP, SLITRK1, SLITRK2, SLK, SLMAP, SLTM, SLU7, SLX4, SLX4IP, SLX9, SMAD1, SMAD2, SMAD3, SMAD4, SMAD5, SMAD6, SMAD7, SMAD9, SMAP, SMAP2, SMARCA1, SMARCA2, SMARCA4, SMARCA5, SMARCAD1, SMARCAL1, SMARCB1
SMARCC1, SMARCC2, SMARCD1, SMARCD2, SMARCD3, SMARCE1, SMC1A, SMC3, SMC4, SMC5, SMC6, SMCHD1, SMCR8, SMG1, SMG5, SMG6, SMG7, SMG8, SMG9, SMIM1, SMIM13, SMN1, SMNDC1, SMO, SMPD1, SMPD3, SMPD4, SMS, SMTN, SMTNL1, SMTNL2, SMURF1, SMYD2, SMYD3, SNAI1, SNAP23, SNAP25, SNAP29, SNAP91, SNAPC1, SNAPC4, SNAPC5, SNAPIN, SNCA, SNCB, SNCG, SND1, SNED1, SNIP1, SNN
SNPH, SNRK, SNRNP200, SNRNP27, SNRNP70, SNRPA, SNRPA1, SNRPB2, SNRPC, SNRPD2, SNTA1, SNTB1, SNTB2, SNU13, SNUPN, SNW1, SNX1, SNX12, SNX14, SNX15, SNX16, SNX17, SNX2, SNX20, SNX24, SNX25, SNX27, SNX29, SNX3, SNX30, SNX33, SNX4, SNX5, SNX6, SNX8, SNX9, SOAT1, SOBP, SOCS2, SOCS3, SOD1, SON, SORBS1, SORBS2, SORBS3, SORD, SORL1, SORT1, SOS1, SOWAHA
SOWAHB, SOWAHC, SOX10, SOX11, SOX13, SOX15, SOX18, SOX2, SOX5, SOX6, SOX9, SP1, SP100, SP110, SP140, SP140L, SP2, SP3, SP4, SP9, SPACA1, SPAG1, SPAG16, SPAG5, SPAG7, SPAG9, SPARCL1, SPART, SPAST, SPATA13, SPATA18, SPATA19, SPATA2, SPATA20, SPATA2L, SPATA31F3, SPATA32, SPATA33, SPATA6, SPATA6L, SPATC1L, SPATS1, SPATS2, SPATS2L, SPC24, SPC25, SPCS1, SPDL1, SPDYA, SPECC1
SPECC1L, SPEG, SPEN, SPG11, SPG21, SPHK1, SPHK2, SPHKAP, SPI1, SPICE1, SPIN1, SPINDOC, SPIRE1, SPIRE2, SPMAP2, SPMIP4, SPN, SPNS1, SPOCK2, SPP1, SPP2, SPR, SPRED1, SPRED2, SPRED3, SPRTN, SPRY4, SPSB1, SPTA1, SPTAN1, SPTB, SPTBN1, SPTBN2, SPTLC1, SPTY2D1, SPZ1, SQOR, SQSTM1, SRA1, SRBD1, SRC, SRCAP, SRCIN1, SREBF1, SREBF2, SREK1, SREK1IP1, SRF, SRFBP1, SRGAP1
SRGAP2, SRGAP3, SRMS, SRP14, SRP68, SRP72, SRPK1, SRPK2, SRPK3, SRPRA, SRPRB, SRRM1, SRRM2, SRRM4, SRRT, SRSF1, SRSF10, SRSF11, SRSF2, SRSF3, SRSF4, SRSF5, SRSF6, SRSF7, SRSF8, SRSF9, SRXN1, SSB, SSBP1, SSBP2, SSBP3, SSBP4, SSH1, SSH2, SSH3, SSR1, SSR3, SSRP1, SSTR2, SSTR3, SSTR5, SSX1, SSX2, SSX2IP, SSX3, SSX6P, SSX7, SSX8P, SSX9P, ST13
ST13P5, ST6GAL1, ST7, STAB2, STAC2, STAG1, STAG2, STAG3, STAM, STAM2, STAMBP, STAMBPL1, STAP1, STAP2, STAR, STARD10, STARD13, STARD3, STARD3NL, STARD8, STARD9, STAT1, STAT2, STAT3, STAT4, STAT5A, STAT5B, STAT6, STATH, STAU1, STAU2, STBD1, STC2, STEAP2, STEAP3, STIL, STIM1, STIM2, STING1, STIP1, STK10, STK11, STK11IP, STK16, STK17A, STK17B, STK24, STK25, STK26, STK3
STK32C, STK33, STK35, STK38, STK38L, STK39, STK4, STMN1, STMN2, STMN3, STMN4, STOM, STOML1, STOML2, STOML3, STON2, STPG1, STRA6, STRA8, STRADA, STRAP, STRIP1, STRIP2, STRN, STRN3, STRN4, STT3B, STUB1, STUM, STX10, STX12, STX16, STX17, STX1A, STX1B, STX4, STX6, STX7, STX8, STXBP1, STXBP3, STXBP4, STXBP5, STXBP5L, STYX, STYXL2, SUB1, SUCLA2, SUCLG2, SUCO
SUDS3, SUFU, SUGP1, SUGP2, SUGT1, SULT1A1, SULT1C2, SULT2A1, SULT2B1, SULT4A1, SUMO1, SUN1, SUN2, SUOX, SUPT16H, SUPT20H, SUPT5H, SUPT6H, SUPT7L, SUPV3L1, SURF2, SURF6, SUV39H1, SUV39H2, SUZ12, SV2A, SV2B, SV2C, SVIL, SVIP, SVOP, SWAP70, SYAP1, SYBU, SYCP2, SYCP3, SYDE1, SYDE2, SYK, SYMPK, SYN1, SYN2, SYN3, SYNC, SYNCRIP, SYNDIG1, SYNE1, SYNE2, SYNGAP1, SYNGR2
SYNJ1, SYNJ2, SYNM, SYNPO, SYNPO2, SYNPO2L, SYNPR, SYNRG, SYP, SYT1, SYT10, SYT11, SYT12, SYT17, SYT2, SYT4, SYT6, SYT7, SYT9, SYTL1, SYTL4, SYTL5, SYVN1, SZRD1, SZT2, TAB1, TAB2, TAB3, TACC1, TACC2, TACC3, TADA2A, TADA3, TAF1, TAF10, TAF12, TAF15, TAF1C, TAF1D, TAF2, TAF3, TAF4, TAF4B, TAF6, TAF6L, TAF7, TAF8, TAF9, TAF9B, TAGAP
TAGLN, TAGLN2, TAGLN3, TAL1, TALDO1, TAMALIN, TANC1, TANC2, TANGO6, TANK, TAOK1, TAOK2, TAOK3, TAPT1, TARBP1, TARBP2, TARDBP, TARS1, TARS2, TARS3, TASL, TASOR, TASOR2, TAT, TAX1BP1, TAX1BP3, TBC1D1, TBC1D10A, TBC1D10B, TBC1D12, TBC1D14, TBC1D15, TBC1D17, TBC1D2, TBC1D22A, TBC1D22B, TBC1D23, TBC1D24, TBC1D25, TBC1D2B, TBC1D30, TBC1D4, TBC1D5, TBC1D9B, TBCB, TBCC, TBCE, TBCEL, TBK1, TBKBP1
TBL1X, TBL1XR1, TBL1Y, TBL2, TBL3, TBR1, TBRG1, TBRG4, TBX15, TBX2, TBX21, TBX3, TBX4, TBXA2R, TC2N, TCAP, TCEA1, TCEA2, TCEA3, TCEAL1, TCEAL3, TCEAL4, TCEAL6, TCERG1, TCF12, TCF19, TCF20, TCF25, TCF3, TCF4, TCF7L2, TCOF1, TCP1, TCP11L1, TCP11L2, TDP1, TDP2, TDRD3, TDRD5, TDRD6, TDRD7, TDRKH, TEAD1, TEAD3, TEC, TECPR1, TECR, TECRL, TEDC2, TEF
TEK, TEKT2, TEKTL1, TELO2, TENM1, TENM2, TENM4, TENT2, TENT4B, TEPSIN, TERB1, TERF1, TERF2, TERF2IP, TERT, TESK1, TESK2, TESPA1, TET1, TET2, TEX10, TEX14, TEX2, TEX264, TEX44, TF, TFAM, TFAP2A, TFAP2B, TFAP2C, TFAP2D, TFAP2E, TFAP4, TFCP2, TFDP1, TFDP2, TFE3, TFEB, TFG, TFIP11, TFPT, TFRC, TGFB1I1, TGFBI, TGFBR1, TGFBR2, TGFBR3, TGIF2, TGM1, TGM2
TGM3, TGOLN2, TGS1, TH, THADA, THAP12, THAP3, THAP4, THAP7, THEM4, THEM6, THEMIS, THEMIS2, THOC1, THOC2, THOC5, THOC6, THOC7, THOP1, THRAP3, THSD1, THUMPD1, THY1, THYN1, TIAL1, TIAM1, TIAM2, TICAM1, TICAM2, TICRR, TIE1, TIFA, TIGIT, TIMD4, TIMELESS, TIMM13, TIMM44, TIMM50, TIMM8A, TIMMDC1, TIMP1, TINF2, TIPIN, TIPRL, TIRAP, TJAP1, TJP1, TJP2, TJP3, TK1
TKFC, TKT, TLE1, TLE2, TLE3, TLE4, TLE5, TLE6, TLK1, TLK2, TLN1, TLN2, TLR3, TLR5, TM9SF4, TMBIM1, TMC1, TMC6, TMC7, TMC8, TMCC1, TMCC2, TMCC3, TMCO1, TMEM100, TMEM106B, TMEM115, TMEM117, TMEM119, TMEM121B, TMEM126B, TMEM127, TMEM131, TMEM131L, TMEM132A, TMEM134, TMEM139, TMEM143, TMEM154, TMEM160, TMEM161A, TMEM163, TMEM175, TMEM176A, TMEM176B, TMEM179B, TMEM181, TMEM184B, TMEM184C, TMEM192
TMEM200A, TMEM201, TMEM209, TMEM230, TMEM237, TMEM238, TMEM240, TMEM245, TMEM259, TMEM38B, TMEM40, TMEM41B, TMEM44, TMEM45B, TMEM50A, TMEM51, TMEM59, TMEM63A, TMEM63B, TMEM63C, TMEM87A, TMEM87B, TMEM9, TMEM94, TMEM9B, TMF1, TMIGD2, TMOD2, TMOD3, TMPO, TMSB10, TMSB4X, TMTC3, TMUB1, TMX1, TMX2, TMX4, TNC, TNF, TNFAIP1, TNFAIP3, TNFAIP8L2, TNFRSF10A, TNFRSF11A, TNFRSF14, TNFRSF1B, TNFRSF8, TNFSF10, TNIK, TNIP1
TNIP2, TNK1, TNK2, TNKS, TNKS1BP1, TNMD, TNNC1, TNNI1, TNNI2, TNNI3, TNNI3K, TNNT1, TNNT2, TNNT3, TNP1, TNP2, TNPO3, TNR, TNRC18, TNRC6A, TNRC6B, TNRC6C, TNS1, TNS2, TNS3, TNS4, TOB1, TOB2, TOE1, TOLLIP, TOM1, TOM1L1, TOM1L2, TOMM20, TOMM22, TOMM34, TOMM70, TONSL, TOP1, TOP2A, TOP2B, TOPBP1, TOPORS, TOR1AIP1, TOR1AIP2, TOR4A, TOX4, TP53, TP53BP1, TP53BP2
TP53I11, TP53INP2, TP53RK, TP73, TPBG, TPD52, TPD52L1, TPD52L2, TPGS1, TPH1, TPH2, TPI1, TPM1, TPM2, TPM3, TPM4, TPMT, TPP2, TPPP, TPR, TPRG1L, TPRN, TPSB2, TPT1, TPX2, TRA2A, TRA2B, TRABD, TRAF1, TRAF2, TRAF3, TRAF3IP1, TRAF4, TRAF7, TRAFD1, TRAK1, TRAK2, TRAM1, TRAP1, TRAPPC10, TRAPPC12, TRAPPC14, TRAPPC2, TRAPPC2B, TRAPPC5, TRAPPC6A, TRAPPC8, TRAPPC9, TRARG1, TRAT1
TRDN, TREML1, TRERF1, TREX1, TRIB3, TRIL, TRIM11, TRIM16, TRIM2, TRIM21, TRIM24, TRIM25, TRIM28, TRIM29, TRIM3, TRIM32, TRIM33, TRIM35, TRIM37, TRIM38, TRIM41, TRIM44, TRIM46, TRIM47, TRIM5, TRIM56, TRIM65, TRIM69, TRIM7, TRIM72, TRIM9, TRIO, TRIOBP, TRIP10, TRIP11, TRIP12, TRIP4, TRIP6, TRIT1, TRMT1, TRMT10A, TRMT10C, TRMT112, TRMT1L, TRMT2A, TRMT44, TRMT6, TRMT61A, TRMT9B, TRNT1
TROAP, TRPC1, TRPC4, TRPC4AP, TRPC6, TRPC7, TRPM2, TRPM4, TRPM5, TRPM6, TRPM7, TRPS1, TRPT1, TRPV1, TRPV2, TRPV4, TRPV5, TRPV6, TRRAP, TRUB1, TSC1, TSC2, TSC22D1, TSC22D3, TSC22D4, TSEN15, TSEN2, TSEN54, TSFM, TSG101, TSGA10, TSHZ1, TSHZ2, TSHZ3, TSKS, TSN, TSNARE1, TSPAN13, TSPY1, TSPYL2, TSPYL6, TSR3, TSSC4, TSSK1B, TSSK2, TSSK3, TSSK4, TSSK6, TST, TSTD2
TTBK1, TTBK2, TTC1, TTC12, TTC14, TTC28, TTC3, TTC31, TTC33, TTC38, TTC4, TTC5, TTC7A, TTC7B, TTC9, TTC9B, TTF1, TTF2, TTI1, TTK, TTLL4, TTN, TTR, TTYH1, TTYH2, TTYH3, TUBA1A, TUBA1B, TUBA1C, TUBA3C, TUBA3D, TUBA3E, TUBA4A, TUBB, TUBB1, TUBB2A, TUBB2B, TUBB3, TUBB4A, TUBB4B, TUBB6, TUBB8, TUBB8B, TUBG1, TUBG2, TUBGCP2, TUBGCP3, TUFM, TULP2, TULP4
TUSC1, TUSC2, TUT1, TUT4, TUT7, TWF1, TWF2, TXK, TXLNA, TXLNB, TXLNG, TXNDC11, TXNDC2, TXNDC9, TXNIP, TXNL1, TXNL4A, TXNRD1, TXNRD3, TYK2, TYMP, TYMS, TYRO3, TYROBP, TYW3, U2AF1, U2AF2, U2SURP, UBA1, UBA2, UBA5, UBA52, UBA6, UBA7, UBAP1, UBAP2, UBAP2L, UBASH3B, UBB, UBC, UBE2A, UBE2C, UBE2D3, UBE2E2, UBE2E3, UBE2I, UBE2J1, UBE2K, UBE2M, UBE2O
UBE2R2, UBE2S, UBE2T, UBE2Z, UBE3A, UBE3B, UBE4B, UBL4A, UBL7, UBN1, UBN2, UBP1, UBQLN1, UBQLN4, UBR1, UBR2, UBR3, UBR4, UBR5, UBR7, UBTF, UBXN1, UBXN10, UBXN2B, UBXN4, UBXN6, UBXN7, UBXN8, UCHL1, UCHL3, UCK1, UCK2, UCKL1, UFD1, UFL1, UGDH, UGGT1, UGGT2, UGP2, UHRF1, UHRF2, UIMC1, ULK1, ULK2, ULK3, UMPS, UNC119, UNC13A, UNC13B, UNC13C
UNC13D, UNC45A, UNC50, UNC5A, UNC5B, UNC5C, UNC79, UNC80, UNC93B1, UNG, UNK, UPB1, UPF1, UPF2, UPF3A, UPF3B, UPRT, UQCRC1, UQCRQ, URB1, URGCP, URI1, USH1C, USH1G, USO1, USP1, USP10, USP11, USP13, USP14, USP15, USP16, USP19, USP20, USP22, USP24, USP25, USP28, USP32, USP33, USP34, USP35, USP36, USP37, USP39, USP4, USP42, USP43, USP44, USP45
USP47, USP48, USP5, USP54, USP6NL, USP7, USP8, USP9X, USP9Y, USPL1, UTF1, UTP11, UTP14A, UTP14C, UTP18, UTP20, UTP23, UTP25, UTP3, UTP4, UTRN, UTY, UVRAG, UVSSA, UXS1, VAC14, VAMP1, VAMP2, VAMP4, VAMP5, VAMP7, VAMP8, VANGL1, VAPA, VAPB, VARS1, VASH2, VASP, VAT1, VAT1L, VAV1, VAV2, VAV3, VCAN, VCL, VCP, VCPIP1, VCPKMT, VDAC1, VDAC2
VDAC3, VGF, VGLL4, VIL1, VIM, VIP, VIPAS39, VIRMA, VPS11, VPS13A, VPS13B, VPS13C, VPS13D, VPS18, VPS26A, VPS26B, VPS33B, VPS35, VPS35L, VPS37A, VPS37C, VPS45, VPS4A, VPS4B, VPS50, VPS51, VPS52, VPS53, VPS54, VPS72, VPS8, VPS9D1, VRK1, VRK2, VRK3, VSIR, VTI1B, VTN, VWA1, VWA5B1, WAC, WAPL, WARS1, WAS, WASF1, WASF2, WASF3, WASH6P, WASHC2A, WASHC2C
WASHC4, WASHC5, WASL, WBP11, WBP1L, WBP2, WBP4, WDCP, WDFY1, WDFY3, WDHD1, WDR1, WDR11, WDR12, WDR13, WDR20, WDR24, WDR26, WDR3, WDR33, WDR36, WDR4, WDR43, WDR44, WDR46, WDR47, WDR48, WDR55, WDR59, WDR62, WDR7, WDR70, WDR72, WDR74, WDR75, WDR77, WDR90, WDR91, WDSUB1, WDTC1, WEE1, WEE2, WFS1, WHAMM, WHRN, WIPF1, WIPF3, WIPI2, WIZ, WNK1
WNK2, WNK3, WNK4, WNT10A, WNT10B, WRAP53, WRAP73, WRN, WRNIP1, WTAP, WWC1, WWC2, WWOX, WWP2, WWTR1, XAB2, XAGE1B, XBP1, XIAP, XIRP1, XIRP2, XK, XKR4, XKR8, XPA, XPC, XPO1, XPO4, XPO5, XPO6, XPO7, XPR1, XRCC1, XRCC2, XRCC4, XRCC5, XRCC6, XRN1, XRN2, YAF2, YAP1, YARS1, YBX1, YBX2, YBX3, YEATS2, YES1, YIF1A, YIF1B, YIPF6
YJU2, YJU2B, YKT6, YLPM1, YPEL4, YPEL5, YRDC, YTHDC1, YTHDC2, YTHDF1, YTHDF2, YTHDF3, YWHAB, YWHAE, YWHAG, YWHAH, YWHAQ, YWHAZ, YY1, YY1AP1, ZAP70, ZBED4, ZBED6, ZBTB1, ZBTB10, ZBTB11, ZBTB12, ZBTB16, ZBTB17, ZBTB18, ZBTB2, ZBTB20, ZBTB21, ZBTB22, ZBTB3, ZBTB33, ZBTB34, ZBTB38, ZBTB4, ZBTB40, ZBTB43, ZBTB44, ZBTB46, ZBTB48, ZBTB5, ZBTB6, ZBTB7A, ZBTB7B, ZBTB8A, ZC2HC1A
ZC3H11A, ZC3H12A, ZC3H12C, ZC3H13, ZC3H14, ZC3H15, ZC3H18, ZC3H3, ZC3H4, ZC3H6, ZC3H7A, ZC3H7B, ZC3H8, ZC3HAV1, ZC3HC1, ZCCHC17, ZCCHC2, ZCCHC24, ZCCHC3, ZCCHC7, ZCCHC8, ZCCHC9, ZCRB1, ZCWPW1, ZDBF2, ZDHHC14, ZDHHC18, ZDHHC2, ZDHHC20, ZDHHC3, ZDHHC5, ZDHHC8, ZEB1, ZEB2, ZFAND2B, ZFAND5, ZFAND6, ZFC3H1, ZFHX3, ZFHX4, ZFP36, ZFP36L1, ZFP36L2, ZFP37, ZFP64, ZFP91, ZFPL1, ZFPM1, ZFPM2, ZFR
ZFX, ZFY, ZFYVE16, ZFYVE19, ZFYVE26, ZFYVE27, ZFYVE28, ZFYVE9, ZGPAT, ZGRF1, ZHX1, ZHX2, ZHX3, ZIC2, ZIC5, ZKSCAN1, ZKSCAN2, ZKSCAN3, ZKSCAN5, ZKSCAN8, ZMYM2, ZMYM3, ZMYM4, ZMYM6, ZMYND11, ZMYND8, ZNF106, ZNF136, ZNF142, ZNF143, ZNF148, ZNF184, ZNF185, ZNF202, ZNF205, ZNF217, ZNF219, ZNF22, ZNF239, ZNF24, ZNF263, ZNF264, ZNF268, ZNF275, ZNF280B, ZNF280C, ZNF280D, ZNF281, ZNF282, ZNF286A
ZNF292, ZNF3, ZNF316, ZNF318, ZNF319, ZNF322, ZNF326, ZNF329, ZNF330, ZNF335, ZNF34, ZNF362, ZNF365, ZNF367, ZNF384, ZNF385A, ZNF394, ZNF395, ZNF397, ZNF407, ZNF408, ZNF423, ZNF428, ZNF429, ZNF444, ZNF446, ZNF451, ZNF462, ZNF496, ZNF503, ZNF507, ZNF512B, ZNF513, ZNF518A, ZNF521, ZNF532, ZNF536, ZNF551, ZNF574, ZNF579, ZNF589, ZNF592, ZNF598, ZNF608, ZNF609, ZNF622, ZNF625, ZNF628, ZNF629, ZNF638
ZNF639, ZNF641, ZNF644, ZNF646, ZNF652, ZNF654, ZNF655, ZNF660, ZNF668, ZNF670, ZNF687, ZNF691, ZNF692, ZNF7, ZNF703, ZNF704, ZNF708, ZNF740, ZNF768, ZNF777, ZNF784, ZNF787, ZNF792, ZNF800, ZNF830, ZNF84, ZNF852, ZNHIT1, ZNHIT2, ZNHIT3, ZNHIT6, ZNRD2, ZNRF1, ZNRF2, ZRANB2, ZRANB3, ZRSR2, ZRSR2P1, ZSCAN10, ZSCAN22, ZSCAN29, ZSWIM8, ZW10, ZWILCH, ZXDC, ZYX, ZZEF1, ZZZ3